Organism: Homo sapiens
Category: Metabolite Pathway / Metabolic

## Description
Phosphatidylethanolamines (PE) are a class of phospholipids that incorporate a phosphoric acid headgroup into a diacylglycerol backbone. They are the second most abundant phospholipid in eukaryotic cell membranes, and contrary to phosphatidylcholine, it is concentrated with phosphatidylserine in the cell membrane's inner leaflet. In Homo sapiens, there exist two phosphatidylethanolamine biosynthesis pathways. In the visualization, all enzymes that are dark green in colour are membrane-localized. The first pathway synthesizes phosphatidylethanolamine from ethanolamine via the Kennedy pathway. First, the cytosol-localized enzyme choline/ethanolamine kinase catalyzes the conversion of choline into phosphocholine. Second, choline-phosphate cytidylyltransferase, localized to the endoplasmic reticulum membrane, catalyzes the conversion of phosphocholine to CDP-choline. Last, choline/ethanolaminephosphotransferase catalyzes phosphatidylcholine biosynthesis from CDP-choline. It requires either magnesium or manganese ions as cofactors. Phosphatidylethanolamine is also synthesized from phosphatidylserine at the mitochondrial inner membrane by phosphatidylserine decarboxylase. Phosphatidylserine, itself, is synthesized using a base-exchange reaction with phosphatidylcholine. This reaction is catalyzed by phosphatidylserine synthase which is located in the endoplasmic reticulum membrane.

## Reactions
1. PC(11M3/11M3) + L-Serine => Choline + PS(11M3/11M3); catalysed by Phosphatidylserine synthase 1 (PTDSS1); EC 2.7.8.-
2. PS(11M3/11M3) => PE(11M3/11M3) + Carbon dioxide; catalysed by Phosphatidylserine decarboxylase proenzyme (PISD)
3. Ethanolamine + Adenosine triphosphate => Adenosine diphosphate + Hydrogen Ion + O-Phosphoethanolamine; catalysed by Choline kinase alpha (CHKA); EC 2.7.1.82
4. Cytidine triphosphate + O-Phosphoethanolamine => CDP-Ethanolamine + Pyrophosphate; catalysed by Ethanolamine-phosphate cytidylyltransferase (PCYT2); EC 2.7.7.14
5. CDP-Ethanolamine + DG(11M3/11M3/0:0) => Cytidine monophosphate + PE(11M3/11M3); catalysed by Choline/ethanolaminephosphotransferase 1 (CEPT1)

## Linked pathways
Phosphatidylcholine Biosynthesis via PC(11M3/11M3)

## Proteins
Phosphatidylserine synthase 1 (PTDSS1, P48651); Phosphatidylserine decarboxylase proenzyme (PISD, Q9UG56); Ethanolamine-phosphate cytidylyltransferase (PCYT2, Q99447); Choline/ethanolaminephosphotransferase 1 (CEPT1, Q9Y6K0); Choline kinase alpha (CHKA, P35790)

## Metabolites
Adenosine diphosphate; Adenosine triphosphate; CDP-Ethanolamine; Carbon dioxide; Choline; Cytidine monophosphate; Cytidine triphosphate; DG(11M3/11M3/0:0); Ethanolamine; Hydrogen Ion; L-Serine; O-Phosphoethanolamine; PC(11M3/11M3); PE(11M3/11M3); PS(11M3/11M3); Pyrophosphate

## References
PMID 22791820, PMID 10893425, PMID 19915674, PMID 1618328, PMID 16554811, PMID 15489334, PMID 9083101, PMID 14702039

Pathway: Phosphatidylethanolamine Biosynthesis PE(11M3/11M3) (SMP0030372, PW031254)